Pathway figure: Transcript levels of genes involved in ABA signalling and biosynthesis were influenced by exogenous ABA in Talinum triangulare
Paper: Transcript and metabolite changes during the early phase of abscisic acid-mediated induction of crassulacean acid metabolism in Talinum triangulare. Eva Maleckova, et al. J Exp Bot. 2019 Nov 15;70(22):6581-6596. PMC6883267, Fig. 3
Text mining of the figure suggests these Homo sapiens genes: ABI1, TNFSF14, PPM1A

Caption: Transcript levels of genes involved in ABA signalling and biosynthesis were influenced by exogenous ABA in Talinum triangulare. Transcript abundances are expressed as log2-fold changes of ABA-treated compared with mock-treated leaves (n=2). Only genes with significantly different transcript abundances (DESeq with Benjamini–Hochberg correction, q-value≤0.01) and significantly altered temporal patterns (maSigPro with Benjamini–Hochberg correction, q-value≤0.01 and R2>0.85) are shown. The core signalling pathway comprises PYR/PYL/RCAR receptors, clade A phosphatases PP2C, and SnRK2 kinases. In the absence of ABA, PP2C phosphatases bind SnRK2s and prevent them from phosphorylating downstream targets. Upon binding of ABA to the receptors, they capture PP2Cs, releasing phosphorylated SnRK2s. Targets of SnRK2s include transcription factors in particular, many of which regulate gene expression through binding to ABA-responsive element (ABRE) motifs in promoter sequences of target genes. OST1 is involved in the control of stomatal movement. P, phosphorylation.
